TCB1 (SGD:S000005612)
GO-CAM causal activity model. Organism: Saccharomyces cerevisiae S288C.

Annotated activities:
- TCB1 has lipid binding [PMID 15049706]
- TCB1 acts in maintenance of protein localization in endoplasmic reticulum [PMID 41948883]
- TCB1 acts in endoplasmic reticulum membrane organization [PMID 23237950]
- TCB1 acts in regulation of phosphatidylinositol dephosphorylation [PMID 23237950]
Other statements:
- TCB1 (active in nucleus-vacuole junction) [PMID 41132095]
- TCB1 (located in cell periphery) [PMID 26928762]
- TCB1 (located in cortical endoplasmic reticulum) [PMID 22250200]
- TCB1 (located in endoplasmic reticulum) [PMID 26928762]
- TCB1 (located in mitochondrion) [PMID 14576278]
- TCB1 (located in mitochondrion) [PMID 16823961]
- TCB1 (located in plasma membrane) [PMID 14562095]